Class: enzyme

Ligands:
- Approved drug: ripasudil (inhibitor, inhibition; pIC50 5.7; human; PMID 24502505)
- GSK690693 (inhibitor, inhibition; pKd 7.7; human; PMID 22037378)
- H-89 (inhibitor, inhibition; pKi 7.3; human; PMID 2156866)
- aplithianine A (inhibitor, inhibition; pIC50 7.1; human; PMID 37843072)

Target: protein kinase, cAMP-dependent, catalytic, alpha subunit
Family: Protein kinase A (PKA) family
Genes: human PRKACA; mouse Prkaca; rat Prkaca